ydaO-yuaA regulon
Mycobacterium flavescens PYR-GCK, RegPrecise 3

Biological process: Osmotic stress response; Cell wall metabolism
Regulator family: RF00379
Regulog: ydaO-yuaA - Mycobacteriaceae
Regulator type: RNA regulatory element
Size: 1 genes in 1 operons
Method: comparative genomics reconstruction; positions are relative to the first gene's start codon

Regulated operons:
- rpfA. Element: ACCACCGATTGCGCC... at -227 (score 67.6). Genes: rpfA (Mflv_1703): Probable resuscitation-promoting factor RpfA.
